azlBCD-brnQ-yrdK
Bacillus subtilis 168, DBTBS 4.1

Genes; Synonyms; Direction; Genome position; function, COG ID and conserved groups, where given
azlB; yrdG; -; 2729753..2730226; COG1522K
azlC; yrdH; -; 2728976..2729740; COG1296E
azlD; yrdI; -; 2728647..2728979; COG1687E
brnQ; yrdJ; -; 2727160..2728482; COG1114E; brnQ-1-BAC brnQ-BAC-1 brnQ-BAC-2 brnQ-BAC-3 brnQ-BAC-4
yrdK; -; 2726885..2727163
Operon evidence: lacZ transcriptional fusions; Northern blotting (3.5 kb transcript)
Reference: Belitsky BR, et al. (1997), Genbank U93876
Comments: This operon contains at least one internal promoter somewhere downstream from azlC (presumably in the 165 basepair gap between azlD and yrdK); Genbank U93876 shows another potential terminator in this gap.
Binding factor
Regulation; Location; Absolute position; Binding seq.(cis-element); Experimental evidence
AzlB; Negative; ND; ND; ND
Belitsky BR, et al. (1997): DB DP
Terminator sequence; Absolute position; Position from stop codon; Free energy [kcal/mol]
Downstream of
AAAAAGCAAACTACATACCGAAGTTTGCTTTTTTGCTCTATAC >>>>>>> <<<<<<<
yrdK
